HYS-32-Induced Microtubule Catastrophes in Rat Astrocytes Involves the PI3K-GSK3beta Signaling Pathway
HYS-32-Induced Microtubule Catastrophes in Rat Astrocytes Involves the PI3K-GSK3beta Signaling Pathway. Chi-Ting Chiu, et al. PLoS One. 2015;10(5):e0126217. PMC4418738, Fig 11

HYS-32 induces microtubule catastrophes by causing EB1 dislodgement from microtubule plus ends and EB1 accumulation on the microtubule lattice through the modulation of the PI3K-GSK3β signaling pathway.

Candidate Homo sapiens genes, from OCR of the figure and alias matching: GSK3B, PIK3R6, PIK3R3, ANKS1B, PIK3CD, PIK3R4, PIK3CA, PIK3CB, PIK3R5, PIK3CG
